Type: protein
Organism: Homo sapiens

Targets:
- [this protein] up-regulates Apoptosis (phenotype) (indirect). PMID 15531507
- [this protein] up-regulates Cell_death (phenotype) (indirect). PMID 15531507
- [this protein] down-regulates Proliferation (phenotype) (indirect). PMID 15531507
- [this protein] up-regulates the activity of ACVR1B by binding. PMID 19874624
- [this protein] up-regulates the activity of ACVR1C by binding. PMID 15531507
- [this protein] increases the expression of LIF by transcriptional regulation (indirect). PMID 20383200
- [this protein] increases the expression of MMP2 by transcriptional regulation (indirect). PMID 20383200
- [this protein] increases the expression of TDGF1 by transcriptional regulation (indirect). PMID 20383200

Regulator: NODAL
Identifier: Q96S42
Protein name: Nodal homolog